Organism: Homo sapiens

Receptors in cell-cell communication lists:
- JAG1 (Protein jagged-1): listed by Baccin 2019 (via LIANA), HPMR (via LIANA), Kirouac 2010 (via LIANA), OmniPath ligrecextra; most lists have ligand and receptor the other way round; PMID 11006133, 12482954, 22487239, 14714274
- JAG2 (Protein jagged-2): listed by Baccin 2019 (via LIANA), OmniPath ligrecextra; most lists have ligand and receptor the other way round; PMID 11006133, 16713569
- DLL1 (Delta-like protein 1): listed by Baccin 2019 (via LIANA); most lists have ligand and receptor the other way round
- DLL4 (Delta-like protein 4): listed by Baccin 2019 (via LIANA); most lists have ligand and receptor the other way round

Ligand: NOTCH3
Protein name: Neurogenic locus notch homolog protein 3